MNXR195774: 3,4-dihydroxy-L-phenylalanine:oxygen 4,5-oxidoreductase (recyclizing)

Reaction: NADH (MNXM10) + Stizolobic acid (MNXM739139) = 4-(L-alanin-3-yl)-2-hydroxy-cis,cis-muconate 6-semialdehyde (MNXM1368750) + NAD(+) (MNXM8)
Mass and charge balanced.
EC numbers: 1.13.11.29 (stizolobate synthase)

The same reaction in each source database:
- KEGG R04598 (3,4-dihydroxy-L-phenylalanine:oxygen 4,5-oxidoreductase (recyclizing)): Stizolobate + NADH + H+ <=> 4-(L-Alanin-3-yl)-2-hydroxy-cis,cis-muconate 6-semialdehyde + NAD+
